ETFB: innate immunity interactions
Curated in InnateDB. Organism: Homo sapiens.

ADRB2 interacts with ETFB (physical association). coimmunoprecipitation, epithelial cell, embryonic kidney cell line, PMID 23798571; affinity chromatography technology, PMID 23798571